D-glucosone (cpd23747) in ModelSEED biochemistry

formula C6H10O6, charge 0, mass 178.0; SMILES O=CC(=O)[C@@H](O)[C@H](O)[C@H](O)CO; InChIKey DCNMIDLYWOTSGK-HSUXUTPPSA-N

Synonyms: 2-Ketoglucose; aldehydo-2-dehydro-D-glucose; aldehydo-2-keto-D-glucose; D-arabino-hexos-2-ulose

MetaCyc CPD-13129; ChEBI 52417

Formed in:
- NADP + D-Mannose <=> NADPH + H+ + D-glucosone (rxn49748)
- H2O + O2 + fructoseglycine => H2O2 + Glycine + D-glucosone (rxn58404)
- H2O + O2 + an N-(1-deoxy-D-fructos-1-yl)amine <=> H2O2 + D-glucosone + Primary-Amines (rxn58738)
- H2O + O2 + N-(1-deoxy-D-fructos-1-yl)-L-glutamine => H2O2 + L-Glutamine + D-glucosone (rxn58810)
- H2O + O2 + N-(1-deoxy-D-fructos-1-yl)-L-valine => H2O2 + L-Valine + D-glucosone (rxn58874)
- H2O + a 2-[(3S,4R,5R)-3,4,5,6-tetrahydroxy-2-oxohexylidene]amine <=> D-glucosone + Primary-Amines (rxn59965)
Consumed in:
- D-glucosone => 2-Dehydro-D-glucose (rxn43172)
- L-Glutamine + D-glucosone => H2O + H+ + 4-carbamoyl-2-[(E)-[(3S,4R,5R)-3,4,5,6-tetrahydroxy-2-oxohexylidene]amino]butanoate (rxn58346)
- L-Valine + D-glucosone => H2O + H+ + 3-methyl-2-[(E)-[(3S,4R,5R)-3,4,5,6-tetrahydroxy-2-oxohexylidene]amino]butanoate (rxn58711)
- Glycine + D-glucosone => H2O + H+ + 2-[(E)-[(3S,4R,5R)-3,4,5,6-tetrahydroxy-2-oxohexylidene]amino]acetate (rxn60119)